Data on one enzyme class from the literature (BRENDA) (part 3 of 5)
Reaction and mechanism in Saccharomyces cerevisiae: S-(2-hydroxyacyl)glutathione + H2O = glutathione + a 2-hydroxy carboxylate (reaction mechanism) [Martins 2001]
Natural substrates and products in Saccharomyces cerevisiae: S-D-lactoylglutathione + H2O -> glutathione + D-lactate (enzyme is involved in the detoxification of methylglyoxal) [Martins 2001]
Substrates and products in Saccharomyces cerevisiae: lactoylglutathione + H2O -> D-lactate + glutathione [Murata 1986, Uotila 1989]; S-mandeloylglutathione + H2O -> mandelate + glutathione [Uotila 1989, Bito 1999]; S-D-mandeloylglutathione + H2O -> D-mandelate + glutathione [Bito 1999, Inoue 2011]; S-D-lactoylglutathione + H2O -> glutathione + D-lactate [Martins 2001]; S-D-lactoylglutathione + H2O -> D-lactate + glutathione [Inoue 2011]; S-D-lactoylglutathione + H2O -> D-lactic acid + glutathione [Inoue 2011]; S-D-mandeloylglutathione + H2O -> ? + glutathione [Inoue 2011]
Inhibitors (-) in Saccharomyces cerevisiae: coenzyme A [Murata 1986]; DTT (1.25 mM, 60% inhibition) [Murata 1986]; glutathione (8.0 mM, 43% loss of activity) [Murata 1986]; Hg2+ (HgCl2, 0.5 mM, complete inhibition) [Murata 1986]; iodoacetate [Murata 1986]; PCMB (0.3 mM, complete inhibition) [Murata 1986]; glutathione [Uotila 1989]
KM in Saccharomyces cerevisiae: 0.0007 mM for S-Lactoylglutathione [Murata 1986]; kinetics of the enzyme in situ, cells being permeabilized by digitonin [Martins 2001]; 0.32 mM for S-D-lactoylgutathione (pH 6.5, 30°C, substrate concentration 1.5-3 mM) [Martins 2001]; 0.0166 mM for S-D-mandeloylglutathione (pH not specified in the publication, temperature not specified in the publication) [Inoue 2011]; 0.0365 mM for S-D-mandeloylglutathione (pH not specified in the publication, temperature not specified in the publication) [Inoue 2011]; 0.0722 mM for S-D-lactoylglutathione (pH not specified in the publication, temperature not specified in the publication) [Inoue 2011]; 0.112 mM for S-D-lactoylglutathione (pH not specified in the publication, temperature not specified in the publication) [Inoue 2011]
kcat in Saccharomyces cerevisiae: 25.8 s-1 for S-D-mandeloylglutathione (recombinant enzyme from mitochondria) [Bito 1999]; 35.1 s-1 for S-D-mandeloylglutathione (recombinant enzyme from cytosol) [Bito 1999]; 38.1 s-1 for S-D-mandeloylglutathione (wild-type enzyme from mitochondria) [Bito 1999]; 605 s-1 for S-D-lactoylglutathione (wild-type enzyme from mitochondria) [Bito 1999]; 723 s-1 for S-D-lactoylglutathione (recombinat enzyme from mitochondria) [Bito 1999]; 979 s-1 for S-D-lactoylglutathione (recombinat enzyme from cytosol) [Bito 1999]; 25.8 s-1 for S-D-mandeloylglutathione (pH not specified in the publication, temperature not specified in the publication) [Inoue 2011]; 35.1 s-1 for S-D-mandeloylglutathione (pH not specified in the publication, temperature not specified in the publication) [Inoue 2011]; 723 s-1 for S-D-lactoylglutathione (pH not specified in the publication, temperature not specified in the publication) [Inoue 2011]; 979 s-1 for S-D-lactoylglutathione (pH not specified in the publication, temperature not specified in the publication) [Inoue 2011]
kcat/KM in Saccharomyces cerevisiae: 710 mM-1 s-1 for S-D-mandeloylglutathione (pH not specified in the publication, temperature not specified in the publication) [Inoue 2011]; 2200 mM-1 s-1 for S-D-mandeloylglutathione (pH not specified in the publication, temperature not specified in the publication) [Inoue 2011]; 8700 mM-1 s-1 for S-D-lactoylglutathione (pH not specified in the publication, temperature not specified in the publication) [Inoue 2011]; 10000 mM-1 s-1 for S-D-lactoylglutathione (pH not specified in the publication, temperature not specified in the publication) [Inoue 2011]
Specific activity in Saccharomyces cerevisiae: 1.34 µmol/min/mg [Murata 1986]
Expression in Saccharomyces cerevisiae: expressed only in glycerol medium [Inoue 2011]; Expression occurs both in glucose and in glycerol media [Inoue 2011]
Localisation in Saccharomyces cerevisiae: cytosol [Bito 1999]; mitochondrion [Bito 1999]; cytoplasm [Inoue 2011]; mitochondrial matrix [Inoue 2011]
Subunits in Saccharomyces cerevisiae: monomer (1 * 19000, SDS-PAGE) [Murata 1986]; monomer [Uotila 1989]; x * 31153, recombinant enzyme from mitochondria, GLO2, MALDI-TOF [Bito 1999]; x * 31321, recombinant enzyme from cytosol, GLO2, MALDI-TOF [Bito 1999]; x * 31306 [Inoue 2011]; x * 32325 [Inoue 2011]
Molecular weight in Saccharomyces cerevisiae: 19000 Da (gel filtration) [Murata 1986]; 31153 Da (x * 31153, recombinant enzyme from mitochondria, GLO2, MALDI-TOF) [Bito 1999]; 31321 Da (x * 31321, recombinant enzyme from cytosol, GLO2, MALDI-TOF) [Bito 1999]; 31306 Da (x * 31306) [Inoue 2011]; 32325 Da (x * 32325) [Inoue 2011]
pH optimum in Saccharomyces cerevisiae: 6.5-9 (mitochondrial enzyme) [Bito 1999]; 7-8 (cytoplasmic enzyme) [Bito 1999]; 6.5 (assay at) [Martins 2001]
Temperature optimum in Saccharomyces cerevisiae: 45 °C [Murata 1986]; 30 °C (assay at) [Martins 2001]
pH stability in Saccharomyces cerevisiae: 3 (stable in 0.001 N HCl at 40°C for 15 min) [Murata 1986]; 9 (rapid loss of activity above) [Murata 1986]
Thermal stability in Saccharomyces cerevisiae: 40 °C (pH 7.0, 14 min, 50% loss of activity) [Murata 1986]; 50 °C (pH 7.0, 2 min, 50% loss of activity) [Murata 1986]
Cloning in Saccharomyces cerevisiae: cytoplasmic gene GLO2 and mitochondrial gene GLO4, expression in Escherichia coli [Bito 1999]; expressed in Escherichia coli [Inoue 2011]
Purification in Saccharomyces cerevisiae: recombinant enzyme [Bito 1999]
Natural substrates and products in Trypanosoma brucei: S-D-lactoylglutathione + H2O -> glutathione + D-lactate (enzyme is involved in the detoxification of ketoaldehydes such as methylglyoxal, which is mainly a byproduct of glycolysis) [Irsch 2004]; recombinant glyoxalase II hydrolyzes the trypanothione-thioesters of methylglyoxal, glyoxal and 4,5-dioxovalerate, substrates of the classical glyoxalase system, with high efficiency [Wendler 2009]; The glyoxalase system, composed of glyoxalase I and II catalyzes the detoxification of reactive ketoaldehydes and thus protects cells from ketoaldehyde-mediated formation of advanced glycation end products. The main physiological substrate is the toxic and mutagenic methylglyoxal, which originates from triosephosphates during glycolysis as well as threonine catabolism. [Wendler 2009]; S-acetyltrypanothione + H2O -> acetate + trypanothione [Wendler 2009]; S-bis-lactoyltrypanothione + 2 H2O -> 2 D-lactate + trypanothione [Wendler 2009]; S-glycolyltrypanothione + H2O -> glycolate + trypanothione [Wendler 2009]; S-hydroxyglutaryltrypanothione + H2O -> hydroxyglutarate + trypanothione + 2 H+ [Wendler 2009]; S-lactoylglutathionylspermidine + H2O -> ? [Wendler 2009]; S-propionyltrypanothione + H2O -> propionate + trypanothione + H+ [Wendler 2009]
Substrates and products in Trypanosoma brucei: bis-(lactoyl)trypanothione + H2O -> trypanothione + D-lactate (preferred substrate; product: trypathione is bis(glutathionyl)spermidine) [Irsch 2004]; bis-(lactoyl)trypanothione + H2O -> D-lactate + trypanothione [Irsch 2004]; lactoylglutathione + H2O -> D-lactate + glutathione (enzyme does not show saturation kinetics up to 5 mM) [Irsch 2004]; mono-(lactoyl)trypanothione + H2O -> trypanothione + D-lactate (preferred substrate; product: trypathione is bis(glutathionyl)spermidine) [Irsch 2004]; mono-(lactoyl)trypanothione + H2O -> D-lactate + trypanothione [Irsch 2004]; S-D-lactoylglutathione + H2O -> glutathione + D-lactate [Irsch 2004]
Metals and ions in Trypanosoma brucei: Cobalt (0.6 mol per mol of protein) [Irsch 2004]; Iron (0.42 mol per mol of protein) [Irsch 2004]; the enzyme contains the highly conserved metal binding motif THXHXDH, total metal ions per mol of enzyme: 1.5 for the His-tagged enzyme, 0.7-0.9 for the free enzyme [Irsch 2004]; sequence contains the highly conserved metal binding motif THXHXDH [Irsch 2004]; Zinc (0.45 mol per mol of protein) [Irsch 2004]
Activators (+) in Trypanosoma brucei: no dependance on ionic strength [Irsch 2004]
Inhibitors (-) in Trypanosoma brucei: the enzyme is not sensitive against ionic strength [Irsch 2004]
KM in Trypanosoma brucei: 0.086 mM for bis-(lactoyl)trypanothione (pH 7.2, 25°C) [Irsch 2004]; 0.086 mM for bis-(lactoyl)trypanothione (recombinant enzyme, pH 7.2, 25°C) [Irsch 2004]; 0.108 mM for mono-(lactoyl)trypanothione (pH 7.2, 25°C) [Irsch 2004]; 0.108 mM for mono-(lactoyl)trypanothione (recombinant enzyme, pH 7.2, 25°C) [Irsch 2004]; 3 mM for S-D-lactoylglutathione (above, recombinant enzyme, pH 7.2, 25°C) [Irsch 2004]; 3 mM for lactoylglutathione (or above, pH 7.2, 25°C) [Irsch 2004]; 0.109 mM for S-propionyltrypanothione [Wendler 2009]; 0.133 mM for S-hydroxyglutaryltrypanothione [Wendler 2009]; 0.144 mM for S-acetyltrypanothione [Wendler 2009]; 0.164 mM for S-bis-lactoyltrypanothione [Wendler 2009]; 0.195 mM for S-lactoylglutathionylspermidine [Wendler 2009]; 0.265 mM for S-glycolyltrypanothione [Wendler 2009]
Specific activity in Trypanosoma brucei: after the onset of interfering RNAi, GLX II activity in extracts of bloodstream cells is decreased to about 20% when compared to the respective non-induced cells [Wendler 2009]; overexpression of GLX II has no apparent effect on Trypanosoma brucei [Wendler 2009]; 0.04 µmol/min/mg (clone B2 (pHD678/GLXII) plus tetracycline, GLX II activity in bloodstream Trypanosoma brucei subject to RNA interference) [Wendler 2009]; 0.05 µmol/min/mg (clone B4 (p2T7/GLXII) plus tetracycline, GLX II activity in bloodstream Trypanosoma brucei subject to RNA interference) [Wendler 2009]; 0.21 µmol/min/mg (wild-type minus tetracycine, GLX II activity in bloodstream Trypanosoma brucei subject to RNA interference) [Wendler 2009]; 0.22 µmol/min/mg (clone B4 (p2T7/GLXII) minus tetracycline, GLX II activity in bloodstream Trypanosoma brucei subject to RNA interference) [Wendler 2009]; 0.22 µmol/min/mg (clone K3 (pHD678) minus tetracycline, GLX II activity in bloodstream Trypanosoma brucei subject to RNA interference) [Wendler 2009]; 0.23 µmol/min/mg (clone K3 (pHD678) plus tetracycline, GLX II activity in bloodstream Trypanosoma brucei subject to RNA interference) [Wendler 2009]; 0.27 µmol/min/mg (clone B2 (pHD678/GLXII) minus tetracycline, GLX II activity in bloodstream Trypanosoma brucei subject to RNA interference) [Wendler 2009]; 63 µmol/min/mg (S-hydroxyglutaryltrypanothione as substrate, kinetic parameters of recombinant enzyme are determined in 100 mM MOPS) [Wendler 2009]; 73 µmol/min/mg (S-glycolyltrypanothione as substrate, kinetic parameters of recombinant enzyme are determined in 100 mM MOPS) [Wendler 2009]; 92 µmol/min/mg (S-bis-lactoyltrypanothione as substrate, kinetic parameters of recombinant enzyme are determined in 100 mM MOPS) [Wendler 2009]; 96 µmol/min/mg (S-propionyltrypanothione as substrate, kinetic parameters of recombinant enzyme are determined in 100 mM MOPS) [Wendler 2009]; 115 µmol/min/mg (S-lactoylglutathionylspermidine as substrate, kinetic parameters of recombinant enzyme are determined in 100 mM MOPS) [Wendler 2009]; 117 µmol/min/mg (S-acetyltrypanothione as substrate, kinetic parameters of recombinant enzyme are determined in 100 mM MOPS) [Wendler 2009]
Source tissue in Trypanosoma brucei: 449 cell (culture-adapted bloodstream and procyclic Trypanosoma brucei of cell line 449, descendants of the strain Lister 427, stably transfected with pHD449 encoding the tetracycline repressor) [Wendler 2009]; cell culture (for RNA interference experiments a cell line (427 1313 514) is employed that encodes a second tetracycline repressor and constitutively expresses a T7-polymerase) [Wendler 2009]
Subunits in Trypanosoma brucei: monomer (1 * 32000, recombinant enzyme, SDS-PAGE) [Irsch 2004]; monomer (1 * 32507, calculated, 1 * 32000, SDS-PAGE) [Irsch 2004]
Molecular weight in Trypanosoma brucei: 25000 Da (gel filtration) [Irsch 2004]; 25000 Da (recombinant enzyme, gel filtration) [Irsch 2004]; 32000 Da (1 * 32000, recombinant enzyme, SDS-PAGE) [Irsch 2004]; 32000 Da (1 * 32507, calculated, 1 * 32000, SDS-PAGE) [Irsch 2004]; 32507 Da (1 * 32507, calculated, 1 * 32000, SDS-PAGE) [Irsch 2004]
pH optimum in Trypanosoma brucei: 7-8 (broad) [Irsch 2004]; 7-8 (broad optimum) [Irsch 2004]; 7.2 (assay at) [Wendler 2009]
Temperature optimum in Trypanosoma brucei: 25 °C (assay at) [Irsch 2004, Wendler 2009]
pI in Trypanosoma brucei: 6 (calculated from protein sequence) [Irsch 2004]; 6-6.5 (calculated) [Irsch 2004]
Cloning in Trypanosoma brucei: DNA and amino acid sequence determination and analysis, overexpression as N-terminally His-tagged and as free enzyme in Escherichia coli [Irsch 2004]; cloning of RNA interference constructs for targeting GLX II in bloodstream and procyclic Trypanosoma brucei, cloning of the constructs for the deletion of the GLX II alleles in procyclic cells and cloning of the pHD1701/GLXIImyc2 plasmid for the overexpression of GLX II [Wendler 2009]
Purification in Trypanosoma brucei: recombinant enzyme with and without His-tag [Irsch 2004]; recombinant His-tagged and non-tagged enzyme expressed in Escherichia coli [Irsch 2004]
Natural substrates and products in Mus musculus: the glyoxalase system may play an important role in the regulation of cell division and differentiation [Sharma 1993]; catalytic process involves a water molecule activated by a binuclear metal center containing one zinc atom plus a second bivalent metal ion which could be a zinc or an iron [Mannervik 2008]; glyoxalase system containing glyoxalase I and II catalyzes the conversion of 2-oxoaldehydes into their corresponding 2-hydroxyacids [Mannervik 2008]; S-(2-hydroxyacyl)glutathione + H2O => glutathione + a 2-hydroxycarboxylate anion (second step in the glyoxalase system; product: regeneration of glutathione for the first step in the glyoxalase system) [Mannervik 2008]; S-D-lactoylglutathione + H2O -> D-lactate + glutathione [Mannervik 2008]
Substrates and products in Mus musculus: lactoylglutathione + H2O -> D-lactate + glutathione [vander Jagt 1989, Oray 1982, Uotila 1989, Sharma 1993]; lactoylglutathione + H2O -> D-lactate + glutathione (S-D-lactoylglutathione) [Oray 1980b]; S-D-lactoylglutathione + H2O -> D-lactate + glutathione [Oray 1980b, Oray 1982, Uotila 1989, Vanithadevi 2008]
Metals and ions in Mus musculus: Fe2+ (catalytic process of glyoxalase II involves a water moleule activated by a binuclear metal center containing one zinc atom plus a second bivalent metal ion which could be a zinc or an iron) [Mannervik 2008]; Zn2+ (essential role in catalytic mechanism) [Mannervik 2008]
Activators (+) in Mus musculus: rosmarinic acid administration to fructose-fed mice brings the activity of glyoxalase II to near normal. Normalization of the glyoxalase system can be attributed to reduction in the formation of oxoaldehydes [Vanithadevi 2008]
Inhibitors (-) in Mus musculus: 2-aminopyridine [Oray 1980a]; adenine [Oray 1980a]; adenosine [Oray 1980a]; ADP [Oray 1980a]; AMP [Oray 1980a]; aniline [Oray 1980a]; ATP [Oray 1980a]; benzimidazole [Oray 1980a]; Caffeine [Oray 1980a]; CDP [Oray 1980a]; CMP [Oray 1980a]; CTP [Oray 1980a]; cytidine [Oray 1980a]; GDP [Oray 1980a]; GMP [Oray 1980a]; GTP [Oray 1980a]; guanine [Oray 1980a]; guanosine [Oray 1980a]; pyridoxal [Oray 1980a]; pyridoxamine [Oray 1980a]; Theobromine [Oray 1980a]; theophylline [Oray 1980a]; thymine [Oray 1980a]; Trp [Oray 1980a]; UMP [Oray 1980a]; Uracil [Oray 1980a]; uridine [Oray 1980a]; UTP [Oray 1980a]; xanthine [Oray 1980a]; glutathione [Oray 1980b]; methylglyoxal [Oray 1980b, Oray 1982]; methylglyoxal-glutathione hemimercaptal [Oray 1980b, Uotila 1989]; glutathione (a combination of methylglyoxal and glutathione has a greater than additive inhibitory activity) [Oray 1982]; transcription factor p63 (upregulation of glyoxalase II) [Mannervik 2008]; transcription factor p73 (upregulation of glyoxalase II) [Mannervik 2008]; fructose (inactivation of the glyoxalase system (glyoxalase I and II) in fructose fed mice) [Vanithadevi 2008]
KM in Mus musculus: 0.27 mM for S-D-lactoylglutathione [Oray 1980b, Oray 1982]; 0.27 mM for S-D-lactoylglutathione (enzyme from liver) [Uotila 1989]
kcat in Mus musculus: 450 s-1 for S-D-lactoylglutathione [Oray 1980b]
Specific activity in Mus musculus: 920 µmol/min/mg [vander Jagt 1989]; 614.7 µmol/min/mg [Oray 1980b, Oray 1982]
Localisation in Mus musculus: cytosol [Mannervik 2008]; mitochondrion [Mannervik 2008]
Source tissue in Mus musculus: Ehrlich ascites carcinoma cell [vander Jagt 1989]; liver [vander Jagt 1989, Oray 1980a, Oray 1980b, Oray 1982, Uotila 1989, Sharma 1993, Vanithadevi 2008]; S-180 cell [vander Jagt 1989]; spleen [Sharma 1993]
Subunits in Mus musculus: monomer (1 * 29500, SDS-PAGE) [Oray 1980b, Uotila 1989]; monomer [Oray 1982]; monomer (mammalian glyoxalase II) [Mannervik 2008]
Molecular weight in Mus musculus: 29500 Da (1 * 29500, SDS-PAGE) [Oray 1980b, Uotila 1989]
Stability in Mus musculus: the glyoxalase system is radiosensitive [Sharma 1993]
Storage in Mus musculus: -30°C, 1 mM S-octylglutathione, stable for 1 month [Oray 1980b]; -30°C, 1 mM S-octylglutathione, no significant loss of activity for at least 6 months [Oray 1982]
Purification in Mus musculus: by affinity chromatography [Mannervik 2008]
Application in Mus musculus: drug development (cancer therapy, inhibitors of the glyoxalase system would be expected to suppress the growth of cancer cells and could find clinical use as anticancer drug) [Mannervik 2008]
Natural substrates and products in Bos taurus: the enzyme catalyzes the rate limiting step of the glyoxalase pathway [Bae 1995]; S-(2-hydroxyacyl)glutathione + H2O -> glutathione + a 2-hydroxycarboxylate anion (enzyme is part of the glyoxalase system and involved in detoxification of methylglyoxal) [Scire 2000]
Substrates and products in Bos taurus: lactoylglutathione + H2O -> D-lactate + glutathione [Jerzykowski 1976, Seddon 1980, Al-Timari 1986, Uotila 1989, Talesa 1990a]; (S)-D-lactoylglutathione + H2O -> D-lactate + glutathione [Seddon 1980, Talesa 1990a]; S-acetoacetylglutathione + H2O -> acetoacetate + glutathione [Uotila 1989, Talesa 1990a]; S-acetylglutathione + H2O -> acetate + glutathione [Uotila 1989, Talesa 1990a]; S-succinylglutathione + H2O -> succinate + glutathione [Talesa 1990a]; N,S-bisfluorenylmethoxycarbonylglutathione + H2O -> 9-fluorenylmethoxycarboxylate + glutathione [Norton 1993]; S-m-nitrobenzyloxycarbonylglutathione + H2O -> m-nitrobenzyloxycarboxylate + glutathione [Norton 1993]; S-o-nitrobenzyloxycarbonylglutathione + H2O -> o-nitrobenzyloxycarboxylate + glutathione [Norton 1993]; S-p-nitrobenzyloxycarbonylglutathione + H2O -> p-nitrobenzyloxycarboxylate + glutathione [Norton 1993]; S-(2-hydroxyacyl)glutathione + H2O -> glutathione + a 2-hydroxycarboxylate anion [Scire 2000]
Inhibitors (-) in Bos taurus: glutathione [Bae 1995]; Hg2+ [Bae 1995]; methylglyoxal [Bae 1995]; p-hydroxymercuribenzoate [Bae 1995]; methylglyoxal-glutathione hemimercaptal [Seddon 1980, Uotila 1989]; S-(p-Azidophenacyl)-glutathione (linear competitive) [Seddon 1980]; S,N-blocked glutathiones [Al-Timari 1986]; S-blocked glutathiones [Al-Timari 1986]; N-acetyl-S-(p-bromobenzyl)glutathione [Uotila 1989]; S-(p-Azidophenacyl)-glutathione [Uotila 1989]; S-(p-bromobenzyl)glutathione [Uotila 1989]; S-benzyloxycarbonylglutathione [Uotila 1989, Norton 1993]; S-m-nitrobenzyloxycarbonylglutathione [Uotila 1989, Norton 1993]; S-o-nitrobenzyloxycarbonylglutathione [Uotila 1989, Norton 1993]; S-p-nitrobenzyloxycarbonylglutathione [Uotila 1989, Norton 1993]; inhibitory effect of methanol-extracts of some edible plants and some medicinal herbs against the glyoxalase II [Yang 1996]; N,S-bisfluorenylmethoxycarbonylglutathione [Norton 1993]; S-fluorenylmethyloxycarbonylglutathione [Norton 1993]; negatively charged phospholipids, like dioleoyl phosphatidic acid, cardiolipin, and phosphatidylserine, specifically interact with the enzyme, but do not inhibit the mitochondrial isozyme, no effect by neutral phospholipids [Scire 2000]
KM in Bos taurus: 0.251 mM for (S)-D-lactoylglutathione [Seddon 1980]; 0.325 mM for S-Lactoylglutathione (enzyme from calf brain) [Uotila 1989]; 0.13 mM for S-Acetoacetylglutathione [Talesa 1990a]; 0.25 mM for S-succinylglutathione [Talesa 1990a]; 0.29 mM for (S)-D-lactoylglutathione [Talesa 1990a]; 0.83 mM for S-acetylglutathione [Talesa 1990a]; kinetics in presence of liposomes consisting of different phospholipids [Scire 2000]; 0.152 mM for S-(2-hydroxyacyl)glutathione (mitochondrial isozyme, pH 7.2, 25°C) [Scire 2000]; 0.162 mM for S-(2-hydroxyacyl)glutathione (mitochondrial isozyme, pH 7.2, 25°C, in presence of dioleoyl phosphatidic acid) [Scire 2000]; 0.191 mM for S-(2-hydroxyacyl)glutathione (mitochondrial isozyme, pH 7.2, 25°C, in presence of cardiolipin) [Scire 2000]; 0.255 mM for S-(2-hydroxyacyl)glutathione (mitochondrial isozyme, pH 7.2, 25°C, in presence of phosphatidylserine) [Scire 2000]; 0.283 mM for S-(2-hydroxyacyl)glutathione (mitochondrial isozyme, pH 7.2, 25°C, in presence of dipalmitoylphosphatidylserine) [Scire 2000]
Specific activity in Bos taurus: 134.6 µmol/min/mg [Talesa 1990a]
Localisation in Bos taurus: cytosol (a single enzyme form) [Talesa 1990a]; mitochondrion (at least 4 enzyme forms, contain 10% of the total glyoxalase II activity in the homogenate) [Talesa 1990a]; mitochondrion (mitochondrial isozyme) [Scire 2000]
Source tissue in Bos taurus: liver [Bae 1995, Jerzykowski 1976, Seddon 1980, Al-Timari 1986, Uotila 1989, Talesa 1990a, Yang 1996, Scire 2000]; brain [Uotila 1989]
Subunits in Bos taurus: x * 22500, bovine liver, SDS-PAGE [Uotila 1989]; x * 23000-24000, SDS-PAGE [Talesa 1990a]
Molecular weight in Bos taurus: 22500 Da (x * 22500, bovine liver, SDS-PAGE) [Uotila 1989]; 23000 Da (calf brain, gel filtration) [Uotila 1989]
pH optimum in Bos taurus: 7 [Bae 1995]; 7.2 (assay at) [Scire 2000]
Temperature optimum in Bos taurus: 25 °C (assay at) [Scire 2000]
Natural substrates and products in Oryza sativa: S-(2-hydroxyacyl)glutathione + H2O -> glutathione + a 2-hydroxycarboxylate anion [Singla-Pareek 2003]; OsglyII gene expression is stimulated within 15 min in response to various abiotic stresses as well as treatment with abscisic acid or salicylic acid [Yadav 2007]; S-(2-hydroxyacyl)glutathione + H2O -> glutathione + a 2-hydroxycarboxylate [Rahman 2015, Hasanuzzaman 2017]
Substrates and products in Oryza sativa: S-D-lactoylglutathione + H2O -> D-lactate + glutathione [Yadav 2007, Hasanuzzaman 2017]; S-lactoylglutathione + H2O -> GSH + D-lactate [Ghosh 2014]
Metals and ions in Oryza sativa: Fe2+ (contains a binuclear Zn/Fe centre in its active site) [Ghosh 2014]; Zn2+ (contains a binuclear Zn/Fe centre in its active site) [Ghosh 2014]; Cd2+ (the enzyme activity is increased by 23% and 53% at 0.25 and 0.5 mM Cd2+, respectively) [Hasanuzzaman 2017]; Na2HAsO4 [Hasanuzzaman 2017]
Inhibitors (-) in Oryza sativa: D-lactate [Ghosh 2014]; EDTA [Ghosh 2014]; glutathione [Ghosh 2014]
KM in Oryza sativa: 0.061 mM for S-D-lactoylglutathione [Yadav 2007]; 0.254 mM for S-Lactoylglutathione (pH and temperature not specified in the publication, Vmax: 1 mmol/min/mg) [Ghosh 2014]
kcat in Oryza sativa: 301 s-1 for S-D-lactoylglutathione [Yadav 2007]; 508 s-1 for S-Lactoylglutathione (pH and temperature not specified in the publication) [Ghosh 2014]
kcat/KM in Oryza sativa: 2000 mM-1 s-1 for S-Lactoylglutathione (pH and temperature not specified in the publication) [Ghosh 2014]
Function in Oryza sativa: malfunction (ectopic expression of OsGLYII-2 in Escherichia coli and tobacco provides improved tolerance against salinity and dicarbonyl stress indicating towards its role in abiotic stress tolerance) [Ghosh 2014]; malfunction (OsGLYII-2 is able to functionally complement a yeast GLY II mutant) [Ghosh 2014]
Expression in Oryza sativa: down-regulated (slight downregulation during the early reproductive stage) [Ghosh 2014]; up-regulated (slight upregulation during the late vegetative phase) [Ghosh 2014]; up-regulated (enzyme activity increases with increasing arsenic concentration, compared with the control seedlings. Supplementation with calcium to the arsenic-exposed seedlings further increases enzyme activity by 23 and 31%, respectively, compared with the seedlings treated with arsenic alone) [Rahman 2015]; down-regulated (0.25-0.5 mM CdCl2 stress for 72 h decreases the enzyme activity) [Hasanuzzaman 2017]; up-regulated (enzyme activity increases by 47% after 4 days Cu2+ stress (0.1 mM)) [Hasanuzzaman 2017]
Localisation in Oryza sativa: cytoplasm [Ghosh 2014]
Source tissue in Oryza sativa: anther [Ghosh 2014]; callus [Ghosh 2014]; endosperm [Ghosh 2014]; inflorescence [Ghosh 2014]; leaf [Ghosh 2014]; panicle [Ghosh 2014]; plant embryo [Ghosh 2014]; plant ovary [Ghosh 2014]; root [Ghosh 2014]; seedling [Ghosh 2014, Rahman 2015, Hasanuzzaman 2017]; shoot [Ghosh 2014]; stigma [Ghosh 2014]
Variants in Oryza sativa: transgenic cotransfer of the gene in addition to the glyoxalase I gene to Nicotiana tabacum by Agrobacterium tumefaciens infection leads to overexpression of the enzymes and enhanced salt tolerance in the transgenic tobacco plants, no further modification of the tobacco phenotype [Singla-Pareek 2003]
Molecular weight in Oryza sativa: 28560 Da (calculated from cDNA) [Ghosh 2014]
pH optimum in Oryza sativa: 7.2 [Yadav 2007, Ghosh 2014]
pH range in Oryza sativa: 6.3-7.7 (pH 6.3: aout 65% of maximal activity, pH 7.7: about 80% of maximal activity) [Yadav 2007]; 6-8 [Ghosh 2014]
pI in Oryza sativa: 8.08 (calculated from sequence) [Yadav 2007]
Cloning in Oryza sativa: DNA sequence determination and analysis, expression in Escherichia coli BL21(DE3) [Singla-Pareek 2003]; overexpression in Escherichia coli [Yadav 2007]; glyoxalase II is cloned in pCAMBIA1304 and transformed into rice (Oryza sativa cv PB1) via Agrobacterium. The transgenic plants show higher constitutive activity of glyoxalase II that increases further upon salt stress, reflecting the upregulation of endogenous glyoxalase II. The transgenic rice shows higher tolerance to toxic concentrations of methylglyoxal and NaCl. Compared with non-transgenics, transgenic plants at the T1 generation exhibit sustained growth and more favorable ion balance under salt stress conditions [Singla-Pareek 2007]; expressed in Escherichia coli as a His-tagged fusion protein [Ghosh 2014]
Purification in Oryza sativa: using Ni-NTA chromatography [Ghosh 2014]
Application in Oryza sativa: biotechnology (overexpression of glyoxalase II, plants are able to grow, flower, and set normal viable seeds in presence of 5 mM ZnCl2, without any penalty. Enzyme overexpression may also confer tolerance to cadmium or lead. Major sink for metal accumulation are roots. Double transgenics expressing both glyoxalase I and II perform better than single-gene transformants. Under high zinc conditions, transgenic plants show restricted methylglyoxal accumulation and less lipid peroxidation) [Singla-Pareek 2006]; agriculture (the multistress response of OsglyII gene documents its future utility in developing tolerance to various stresses in crop plants) [Yadav 2007]

Enzyme: EC 3.1.2.6: hydroxyacylglutathione hydrolase.
Protein in Saccharomyces cerevisiae: studied in [Murata 1986, Uotila 1989, Bito 1999, Martins 2001]; GLO4 (Q12320) [Inoue 2011]
Names used in Saccharomyces cerevisiae: acetoacetylglutathione hydrolase [Martins 2001]; Germ cell specific protein [Martins 2001]; GLO II [Martins 2001]; glyoxalase II [Martins 2001]; hydrolase, acetoacetylglutathione [Martins 2001]; hydrolase, hydroxyacylglutathione [Martins 2001]; Round spermatid protein RSP29 [Martins 2001]; S-2-hydroxylacylglutathione hydrolase [Martins 2001]; Glo2 [Inoue 2011]; Glo4 [Inoue 2011]; glyoxylase II [Inoue 2011]
Protein in Trypanosoma brucei: glxII (Q6KF36) [Irsch 2004]; Tb04.2L9.520;Tb927.4.1350 (Q581U6) [Wendler 2009]
Names used in Trypanosoma brucei: acetoacetylglutathione hydrolase [Irsch 2004]; Germ cell specific protein [Irsch 2004]; GLO II [Irsch 2004]; glyoxalase II [Irsch 2004, Wendler 2009]; hydrolase, acetoacetylglutathione [Irsch 2004]; hydrolase, hydroxyacylglutathione [Irsch 2004]; Round spermatid protein RSP29 [Irsch 2004]; S-2-hydroxylacylglutathione hydrolase [Irsch 2004]; Glx II [Wendler 2009]; hydroxyacylglutathione hydrolase [Wendler 2009]
Protein in Mus musculus: studied in [vander Jagt 1989, Oray 1980a, Oray 1982, Uotila 1989, Sharma 1993, Mannervik 2008]; Swiss mouse [Oray 1980b]; Swiss albino male mice [Vanithadevi 2008]
Names used in Mus musculus: glyoxalase II [Mannervik 2008, Vanithadevi 2008]
Protein in Bos taurus: studied in [Bae 1995, Jerzykowski 1976, Seddon 1980, Al-Timari 1986, Uotila 1989, Talesa 1990a, Yang 1996, Norton 1993]; mitochondrial isozyme [Scire 2000]
Names used in Bos taurus: acetoacetylglutathione hydrolase [Scire 2000]; Germ cell specific protein [Scire 2000]; GLO II [Scire 2000]; glyoxalase II [Scire 2000]; hydrolase, acetoacetylglutathione [Scire 2000]; hydrolase, hydroxyacylglutathione [Scire 2000]; Round spermatid protein RSP29 [Scire 2000]; S-2-hydroxylacylglutathione hydrolase [Scire 2000]
Protein in Oryza sativa: GLXII (Q940L0) (cv. IRBB10) [Singla-Pareek 2003]; overexpression in Nicotiana tabacum [Singla-Pareek 2006]; GLXII (Q940L0) [Yadav 2007]; GLXII (Q940L0) (L. indica cv PB1) [Singla-Pareek 2007]; studied in [Ghosh 2014, Rahman 2015, Hasanuzzaman 2017]
Names used in Oryza sativa: acetoacetylglutathione hydrolase [Singla-Pareek 2003]; Germ cell specific protein [Singla-Pareek 2003]; GLO II [Singla-Pareek 2003]; glyoxalase II [Singla-Pareek 2003, Singla-Pareek 2007, Ghosh 2014, Rahman 2015, Hasanuzzaman 2017]; hydrolase, acetoacetylglutathione [Singla-Pareek 2003]; hydrolase, hydroxyacylglutathione [Singla-Pareek 2003]; Round spermatid protein RSP29 [Singla-Pareek 2003]; S-2-hydroxylacylglutathione hydrolase [Singla-Pareek 2003]; OsglyII [Yadav 2007]; Gly II [Ghosh 2014, Rahman 2015, Hasanuzzaman 2017]

References:
[vander Jagt 1989] vander Jagt, D.L. The glyoxalase system (1989), Coenzymes and cofactors, Glutathione, Chem. Biochem. Med. Aspects Pt. A (Dolphin D, Poulson R, Avromonic O, eds. ) John Wiley & Sons, New York, 3, 597-641.
[Oray 1980a] Oray, B.; Norton, S.J. Inhibitors of glyoxalase enzymes (1980), Biochem. Biophys. Res. Commun., 95, 624-629.
[Bae 1995] Bae, C.D.; Park, J.B.; Yang, J.U.; Lee, T.H. Purification and characterization of glyoxylase II from bovine liver (1995), Korean J. Biochem., 27, 99-103.
[Jerzykowski 1976] Jerzykowski, T.; Piskorska, D.; Ostrowska, M. The separation of glyoxalase I and glyoxalase II by paper electrophoresis (1976), J. Chromatogr., 116, 225-229.
[Oray 1980b] Oray, B.; Norton, S.J. Purification and characterization of mouse liver glyoxalase II (1980), Biochim. Biophys. Acta, 611, 168-173.
[Seddon 1980] Seddon, A.P.; Bunni, M.; Douglas, K.T. Photoaffinity labelling by S-(p-azidophenacyl)-glutathione of glyoxalase II and glutathione S-transferase (1980), Biochem. Biophys. Res. Commun., 95, 446-452.
[Oray 1982] Oray, B.; Norton, S.J. Glyoxalase II from mouse liver (1982), Methods Enzymol., 90, 547-551.
[Murata 1986] Murata, K.; Inoue, Y.; Watanabe, K.; Fukuda, Y.; Saikusa, T.; Shimosaka, M.; Kimura, A. Metabolism of alpha-ketoaldehydes in yeast: purification and characterization of glyoxalase II from Saccharomyces cerevisiae (1986), Agric. Biol. Chem., 50, 135-142.
[Al-Timari 1986] Al-Timari, A.; Douglas, K.T. Inhibition by glutathione derivatives of bovine liver glyoxalase II (hydroxyacylglutathione hydrolase) as a probe of the N- and S-sites for substrate binding (1986), Biochim. Biophys. Acta, 870, 219-225.
[Uotila 1989] Uotila, L. Glutathione thiol esterases (1989), Coenzymes and cofactors, Glutathione, Chem. Biochem. Med. Aspects Pt. A (Dolphin D, Poulson R, Avromonic O, eds. ) John Wiley & Sons, New York, 3, 767-804.
[Sharma 1993] Sharma, R.; Kale, R.K. Effect of radiation on glyoxalase I and glyoxalase II activities in spleen and liver of mice (1993), Int. J. Radiat. Biol., 63, 233-238.
[Talesa 1990a] Talesa, V.; Principato, G.B.; Norton, S.J.; Contenti, S.; Mangiabene, C.; Rosi, G. Isolation of glyoxalase II from bovine liver mitochondria (1990), Biochem. Int., 20, 53-58.
[Yang 1996] Yang, J.U.; Bae, C.D.; Park, J.B.; Lee, T.H. Studies on inhibition of glyoxalase II by synthetic and natural products (1996), Exp. Mol. Med., 28, 25-28.
[Norton 1993] Norton, S.J.; Elia, A.C.; Chyan, M.K.; Gillis, G.; Frenzel, C.; Principato, G.B. Inhibitors and inhibition studies of mammalian glyoxalase II activity (1993), Biochem. Soc. Trans., 21, 545-549.
[Bito 1999] Bito, A.; Haider, M.; Briza, P.; Strasser, P.; Breitenbach, M. Heterologous expression, purification, and kinetic comparison of the cytoplasmic and mitochondrial glyoxalase II enzymes, Glo2p and Glo4p, from Saccharomyces cerevisiae (1999), Protein Expr. Purif., 17, 456-464.
[Martins 2001] Martins, A.M.; Mendes, P.; Cordeiro, C.; Freire, A.P. In situ kinetic analysis of glyoxalase I and glyoxalase II in Saccharomyces cerevisiae (2001), Eur. J. Biochem., 268, 3930-3936.
[Irsch 2004] Irsch, T.; Krauth-Siegel, R.L. Glyoxalase II of African trypanosomes is trypanothione-dependent (2004), J. Biol. Chem., 279, 22209-22217.
[Singla-Pareek 2003] Singla-Pareek, S.L.; Reddy, M.K.; Sopory, S.K. Genetic engineering of the glyoxalase pathway in tobacco leads to enhanced salinity tolerance (2003), Proc. Natl. Acad. Sci. USA, 100, 14672-14677.
[Scire 2000] Scire, A.; Tanfani, F.; Saccucci, F.; Bertoli, E.; Principato, G. Specific interaction of cytosolic and mitochondrial glyoxalase II with acidic phospholipids in form of liposomes results in the inhibition of the cytosolic enzyme only (2000), Proteins, 41, 33-39.
[Singla-Pareek 2006] Singla-Pareek, S.L.; Yadav, S.K.; Pareek, A.; Reddy, M.K.; Sopory, S.K. Transgenic tobacco overexpressing glyoxalase pathway enzymes grow and set viable seeds in zinc-spiked soils (2006), Plant Physiol., 140, 613-623.
[Yadav 2007] Yadav, S.K.; Singla-Pareek, S.L.; Kumar, M.; Pareek, A.; Saxena, M.; Sarin, N.B.; Sopory, S.K. Characterization and functional validation of glyoxalase II from rice (2007), Protein Expr. Purif., 51, 126-132.
[Singla-Pareek 2007] Singla-Pareek, S.L.; Yadav, S.K.; Pareek, A.; Reddy, M.K.; Sopory, S.K. Enhancing salt tolerance in a crop plant by overexpression of glyoxalase II (2007), Transgenic Res., 17, 171-180.
[Mannervik 2008] Mannervik, B. Molecular enzymology of the glyoxalase system (2008), Drug Metabol. Drug Interact., 23, 13-27.
[Wendler 2009] Wendler, A.; Irsch, T.; Rabbani, N.; Thornalley, P.J.; Krauth-Siegel, R.L. Glyoxalase II does not support methylglyoxal detoxification but serves as a general trypanothione thioesterase in African trypanosomes (2009), Mol. Biochem. Parasitol., 163, 19-27.
[Vanithadevi 2008] Vanithadevi, B.; Anuradha, C. Effect of rosmarinic acid on insulin sensitivity, glyoxalase system and oxidative events in liver of fructose-fed mice (2008), Int. J. Diab. Metab., 16, 35-44.
[Inoue 2011] Inoue, Y.; Maeta, K.; Nomura, W. Glyoxalase system in yeasts: structure, function, and physiology (2011), Semin. Cell Dev. Biol., 22, 278-284.
[Ghosh 2014] Ghosh, A.; Pareek, A.; Sopory, S.K.; Singla-Pareek, S.L. A glutathione responsive rice glyoxalase II, OsGLYII-2, functions in salinity adaptation by maintaining better photosynthesis efficiency and anti-oxidant pool (2014), Plant J., 80, 93-105.
[Rahman 2015] Rahman, A.; Mostofa, M.G.; Alam, M.M.; Nahar, K.; Hasanuzzaman, M.; Fujita, M. Calcium mitigates arsenic toxicity in rice seedlings by reducing arsenic uptake and modulating the antioxidant defense and glyoxalase systems and stress markers (2015), BioMed Res. Int., 2015, 340812 .
[Hasanuzzaman 2017] Hasanuzzaman, M.; Nahar, K.; Hossain, M.S.; Mahmud, J.A.; Rahman, A.; Inafuku, M.; Oku, H.; Fujita, M. Coordinated actions of glyoxalase and antioxidant defense systems in conferring abiotic stress tolerance in plants (2017), Int. J. Mol. Sci., 18, E200 .